RHEA:72591: D-glucuronate(out) + H(+)(out) = D-glucuronate(in) + H(+)(in)

Left side:
- D-glucuronate [D-glucopyranuronate] (outside): CHEBI:58720; formula C6H9O7, charge -1; SMILES O=C([O-])[C@H]1OC(O)[C@H](O)[C@@H](O)[C@@H]1O
- H(+) [hydron] (outside): CHEBI:15378; formula H, charge 1; SMILES [H+]
Right side:
- D-glucuronate [D-glucopyranuronate] (inside): CHEBI:58720; formula C6H9O7, charge -1; SMILES O=C([O-])[C@H]1OC(O)[C@H](O)[C@@H](O)[C@@H]1O
- H(+) [hydron] (inside): CHEBI:15378; formula H, charge 1; SMILES [H+]
Reaction SMILES (left to right): O=C([O-])[C@H]1OC(O)[C@H](O)[C@@H](O)[C@@H]1O.[H+]>>O=C([O-])[C@H]1OC(O)[C@H](O)[C@@H](O)[C@@H]1O.[H+]
Status: approved, transport across a membrane, chemically balanced.
Cross-references: EcoCyc TRANS-RXN-35; MetaCyc TRANS-RXN-35

Enzymes curated in Swiss-Prot (4 proteins, 4 organisms):
- Rattus norvegicus (Rat): Slc17a5, Sialin (Q5Q0U0; physiological direction left-to-right; experimental; PMID:20424173)
- Homo sapiens (Human): SLC17A5, Sialin (Q9NRA2; physiological direction left-to-right; curator inference; PMID:15510212)
- Mus musculus (Mouse): Slc17a5, Sialin (Q8BN82; physiological direction left-to-right; by similarity)
- Ovis aries (Sheep): SLC17A5, Sialin (Q9MZD1; physiological direction left-to-right; by similarity)

Literature: PMID:2010546
